POLR1B: pathway-derived functional interactions
Reactome functional interaction network. Organism: Homo sapiens.

- POLR1B acts on and is acted on by [activation, catalysis] H3-3A, H3C1, H3C15, H4C1.
- POLR1B is acted on by [activation] CBX3, GSK3B.
- POLR1B is functionally linked, without direction, to [same complex, shared input] BAZ1B, CAVIN1, CCNH, CDK7, DDX21, DEK, EP300, ERCC2, ERCC3, ERCC6, GTF2H1, GTF2H2, GTF2H3, GTF2H4, GTF2H5, KAT2A, KAT2B, MNAT1, MYBBP1A, MYO1C, POLR1A, POLR1C, POLR1D, POLR1E, POLR1F, POLR1G, POLR1H, POLR2E, POLR2F, POLR2H, POLR2K, POLR2L, RRN3, SF3B1, SMARCA5, TAF1A, TAF1B, TAF1C, TAF1D, TBP, TTF1, UBTF.
- POLR1B is functionally linked, without direction, to [shared input] ACTB.